Curated chemical-gene interactions, Comparative Toxicogenomics Database
Organism: organism not stated

The compound results in decreased activity of protein:
- AGTR1 (PMID 15681704)
- AGTR1A (PMID 22306536)

The compound results in decreased susceptibility to protein modified form:
- AGT (PMID 22306536)

The compound results in increased susceptibility to protein alternative form:
- KNG1 (PMID 12706934)

Interactions in context:
- AGTR1A protein affects the reaction [the compound inhibits the reaction [AGT protein alternative form results in increased expression of SERPINE1 mRNA]] (PMID 17429342)
- the compound inhibits the reaction [AGT protein alternative form results in increased expression of SERPINE1 mRNA] (PMID 17429342)
- the compound inhibits the reaction [AGT protein modified form results in decreased expression of IL10] (PMID 24342267)
- the compound inhibits the reaction [AGT protein modified form results in increased abundance of Calcium] (PMID 22306536)
- the compound inhibits the reaction [AGT protein modified form results in increased abundance of Reactive Oxygen Species] (PMID 22306536)
- the compound inhibits the reaction [AGT protein modified form results in increased expression of AGTR1A mRNA] (PMID 22306536)
- the compound inhibits the reaction [AGT protein modified form results in increased expression of CCL2 mRNA] (PMID 22306536)
- the compound inhibits the reaction [AGT protein modified form results in increased expression of COL1A1 mRNA] (PMID 22306536)
- the compound inhibits the reaction [AGT protein modified form results in increased expression of COL4A2 mRNA] (PMID 22306536)
- the compound inhibits the reaction [AGT protein modified form results in increased expression of CYBA mRNA] (PMID 22306536)
- the compound inhibits the reaction [AGT protein modified form results in increased expression of CYBB mRNA] (PMID 22306536)
- the compound inhibits the reaction [AGT protein modified form results in increased expression of IL1B] (PMID 24342267)
- the compound inhibits the reaction [AGT protein modified form results in increased expression of IL6] (PMID 24342267)
- the compound inhibits the reaction [AGT protein modified form results in increased expression of MMP14 mRNA] (PMID 22306536)
- the compound inhibits the reaction [AGT protein modified form results in increased expression of MMP2 mRNA] (PMID 22306536)
- the compound inhibits the reaction [AGT protein modified form results in increased expression of NCF1 mRNA] (PMID 22306536)
- the compound inhibits the reaction [AGT protein modified form results in increased expression of NCF2 mRNA] (PMID 22306536)
- the compound inhibits the reaction [AGT protein modified form results in increased expression of NOX4 protein] (PMID 22306536)
- the compound inhibits the reaction [AGT protein modified form results in increased expression of VCAM1 mRNA] (PMID 22306536)
- the compound inhibits the reaction [AGT protein modified form results in increased phosphorylation of RELA protein] (PMID 22306536)
- the compound inhibits the reaction [AGT protein results in decreased chemical synthesis of TGFB1 protein] (PMID 12499886)
- the compound inhibits the reaction [AGT protein results in increased abundance of Aldosterone] (PMID 8423551, 8583479)
- the compound inhibits the reaction [AGT protein results in increased activity of CASP3 protein] (PMID 11959625)
- the compound inhibits the reaction [AGT protein results in increased expression of BAX mRNA] (PMID 17563572)
- the compound inhibits the reaction [AGT protein results in increased expression of BAX protein] (PMID 17563572)
- the compound inhibits the reaction [AGT protein results in increased expression of BCL2 mRNA] (PMID 17563572)
- the compound inhibits the reaction [AGT protein results in increased expression of BCL2 protein] (PMID 17563572)
- the compound inhibits the reaction [AGT protein results in increased expression of TLR4 protein] (PMID 19451898)
- [the compound results in decreased activity of AGTR1 protein] inhibits the reaction [AGT protein modified form results in increased chemical synthesis of Reactive Oxygen Species] (PMID 16894058)
- the compound binds to and affects the activity of AGTR1 protein (PMID 14630723)
- the compound binds to and results in decreased activity of AGTR1 protein (PMID 15816410, 19326569, 22982071)
- the compound binds to and results in decreased activity of AGTR1A protein (PMID 17429342, 18800450)
- the compound binds to and results in decreased activity of AGTR1B protein (PMID 18800450)
- CYP2C9 protein results in increased metabolism of the compound (PMID 10197301)
- CYP3A4 protein results in increased metabolism of the compound (PMID 10197301)
- [Glucose co-treated with the compound] results in decreased expression of FN1 mRNA (PMID 18594743)
- the compound inhibits the reaction [NPY protein affects the abundance of Potassium] (PMID 10737671)

Effects on cell and tissue processes:
- the compound inhibits the reaction [AGT protein results in increased apoptotic process], in Lung, Epithelial Cells, Cells, Cultured (PMID 11880296)
- the compound inhibits the reaction [AGT protein results in increased apoptotic process], in Myocytes, Cardiac (PMID 11959625)
- the compound inhibits the reaction [AGT protein results in increased apoptotic process], in Heart (PMID 17563572)
- the compound inhibits the reaction [AGT protein modified form affects negative regulation of interleukin-10 production], in Paraventricular Hypothalamic Nucleus (PMID 24342267)
- the compound inhibits the reaction [AGT protein modified form affects positive regulation of interleukin-1 beta production], in Paraventricular Hypothalamic Nucleus (PMID 24342267)
- the compound inhibits the reaction [AGT protein modified form affects positive regulation of interleukin-6 production], in Paraventricular Hypothalamic Nucleus (PMID 24342267)
- AGTR1A protein affects the reaction [the compound inhibits the reaction [AGT protein alternative form results in increased regulation of blood pressure]], in Blood Vessels (PMID 17429342)
- the compound inhibits the reaction [AGT protein alternative form results in increased regulation of blood pressure], in Blood Vessels (PMID 17429342)
- the compound inhibits the reaction [AGT protein results in increased regulation of blood pressure], in Cardiovascular System (PMID 10082498, 11959625, 12084390)
- the compound promotes the reaction [LR B-081 inhibits the reaction [AGT protein results in increased regulation of blood pressure]], in Cardiovascular System (PMID 7620700)
- the compound results in decreased regulation of blood pressure, in Cardiovascular System (PMID 8583479)
- the compound inhibits the reaction [AGT protein results in increased regulation of organ growth], in Heart Ventricles (PMID 17563572)
- the compound inhibits the reaction [AGT protein results in increased regulation of organ growth], in Heart (PMID 16489102)
- the compound inhibits the reaction [AGT protein results in increased renal sodium excretion], in Urinary Tract (PMID 12754560)
- the compound inhibits the reaction [AGT protein results in increased response to oxidative stress], in Heart (PMID 16489102)
- the compound inhibits the reaction [AGT protein results in increased vasoconstriction], in Mesenteric Artery, Superior (PMID 7498971)
- the compound inhibits the reaction [AGT protein results in increased vasoconstriction], in Arteries (PMID 8467311)
- the compound inhibits the reaction [AGT protein results in increased vasoconstriction], in Blood Vessels (PMID 8583479, 8583481)
- the compound inhibits the reaction [AGT protein results in increased vasoconstriction], in Aorta (PMID 12806596, 7620700, 9218180)
- the compound inhibits the reaction [AGT protein results in increased vasoconstriction], in Kidney, Blood Vessels (PMID 7620700)
- the compound inhibits the reaction [AGT protein results in increased vasoconstriction], in Kidney (PMID 8764313)
- the compound inhibits the reaction [AGT protein results in increased vasoconstriction], in Forearm, Blood Vessels (PMID 8944829)
- the compound inhibits the reaction [EDN1 protein results in increased vasoconstriction], in Aorta (PMID 7620700)
- the compound promotes the reaction [KNG1 protein alternative form results in increased vasodilation], in Blood Vessels (PMID 12706934)
- the compound results in increased vasodilation, in Blood Vessels (PMID 8583481)

Compound: Losartan (MeSH D019808)
